Relations of Homo sapiens PEMT in KEGG, through Pathway Commons
The pairs below are inferred automatically from reactions and complexes. Any citations are for those, not for the pair itself.

PEMT catalyses a step that follows the step catalysed by GNMT; HNMT; INMT; KMT5B; METTL6; PIGG; TPMT.
PEMT catalyses a step that precedes the step catalysed by GNMT; HNMT; INMT; KMT5B; METTL6; PIGG; TPMT.